Pathway: glycogen biosynthesis
Organism: Shewanella sp. (strain W3-18-1)

Class: Glycan biosynthesis

Member: 1,4-alpha-glucan branching enzyme GlgB, gene glgB (Sputw3181_2856), UniProt A1RLX8, EC 2.4.1.18
  Transfers a segment of a (1->4)-alpha-D-glucan chain to a primary hydroxy group in a similar glucan chain.
  Function: Catalyzes the formation of the alpha-1,6-glucosidic linkages in glycogen by scission of a 1,4-alpha-linked oligosaccharide from growing alpha-1,4-glucan chains and the subsequent attachment of the oligosaccharide to the alpha-1,6 position.
  Evidence for the pathway: by sequence model
Member: Glucose-1-phosphate adenylyltransferase, gene glgC (Sputw3181_2853), UniProt A1RLX5, EC 2.7.7.27
  alpha-D-glucose 1-phosphate + ATP + H(+) = ADP-alpha-D-glucose + diphosphate [RHEA:12120]
  Function: Involved in the biosynthesis of ADP-glucose, a building block required for the elongation reactions to produce glycogen. Catalyzes the reaction between ATP and alpha-D-glucose 1-phosphate (G1P) to produce pyrophosphate and ADP-Glc.
  Evidence for the pathway: by sequence model
